# Furmecyclox
KEGG compound C18912

Properties
  Formula: C14H21NO3
  Exact mass: 251.1521
  Mol weight: 251.32

Classification
  Pesticides > Obsolete pesticides > Fungicides > Amide fungicides

Cross-references
  CAS: 60568-05-0
  PubChem: 124489584
  ChEBI: 82055
